Nifedipine
Meleagris gallopavo, Comparative Toxicogenomics Database, MeSH D009543

Interactions in context:
- CYP3A37 protein results in increased oxidation of Nifedipine (PMID 20707407)
- Ethinyl Estradiol inhibits the reaction [CYP3A37 protein results in increased oxidation of Nifedipine] (PMID 20707407)
